# Ibandronate Action Pathway (SMP0000079, PW000126)

Organism: Homo sapiens
Category: Metabolite Pathway / Drug Action

## Summary
The action of ibandronate on bone tissue is based partly on its affinity for hydroxyapatite, which is part of the mineral matrix of bone. Nitrogen-containing bisphosphonates (such as pamidronate, alendronate, risedronate, ibandronate and zoledronate) appear to act as analogues of isoprenoid diphosphate lipids, thereby inhibiting farnesyl pyrophosphate (FPP) synthase, an enzyme in the mevalonate pathway of cholesterol biosynthesis. Inhibition of this enzyme in osteoclasts prevents the biosynthesis of isoprenoid lipids (FPP and GGPP) that are essential for the post-translational farnesylation and geranylgeranylation of small GTPase signaling proteins. This activity inhibits osteoclast activity and reduces bone resorption and turnover. In postmenopausal women, it reduces the elevated rate of bone turnover, leading to, on average, a net gain in bone mass.

## Steps
1. 2 Acetyl-CoA <=> Acetoacetyl-CoA + Coenzyme A; enzyme: Acetyl-CoA acetyltransferase, cytosolic (ACAT2); EC 2.3.1.9; in Cytoplasm
2. Water + Acetoacetyl-CoA + Acetyl-CoA => 3-Hydroxy-3-methylglutaryl-CoA + Coenzyme A; in Cytoplasm
3. 3-Hydroxy-3-methylglutaryl-CoA + NADPH => NADP + Mevalonic acid + Coenzyme A; enzyme: 3-hydroxy-3-methylglutaryl-coenzyme A reductase (HMGCR); EC 1.1.1.34; in Endoplasmic Reticulum
4. Adenosine triphosphate + Mevalonic acid => Mevalonic acid-5P + Adenosine diphosphate; enzyme: Mevalonate kinase (MVK); EC 2.7.1.36; in Cytoplasm
5. Adenosine triphosphate + Mevalonic acid-5P => (S)-5-Diphosphomevalonic acid + Adenosine diphosphate; enzyme: Phosphomevalonate kinase (PMVK); EC 2.7.4.2; in Peroxisome
6. Adenosine triphosphate + (S)-5-Diphosphomevalonic acid => Carbon dioxide + Isopentenyl pyrophosphate + Adenosine diphosphate + Phosphate; enzyme: Diphosphomevalonate decarboxylase (MVD); EC 4.1.1.33; in Cytoplasm
7. Isopentenyl pyrophosphate <=> Dimethylallylpyrophosphate; enzyme: Isopentenyl-diphosphate Delta-isomerase 1 (IDI1); EC 5.3.3.2; in Peroxisome
8. Dimethylallylpyrophosphate + Isopentenyl pyrophosphate => Geranyl-PP + Pyrophosphate; enzyme: Farnesyl pyrophosphate synthase (FDPS), Geranylgeranyl pyrophosphate synthase (GGPS1); in Cytoplasm
9. Isopentenyl pyrophosphate + Geranyl-PP => Farnesyl pyrophosphate + Pyrophosphate; enzyme: Geranylgeranyl pyrophosphate synthase (GGPS1), Farnesyl pyrophosphate synthase (FDPS); in Cytoplasm
10. 2 Farnesyl pyrophosphate + NADPH => Squalene + 2 Pyrophosphate + NADP; enzyme: Squalene synthase (FDFT1); EC 2.5.1.21; in Endoplasmic Reticulum Membrane
11. Oxygen + Squalene + NADPH => Water + (S)-2,3-Epoxysqualene + NADP; enzyme: Squalene monooxygenase (SQLE); EC 1.14.13.132; in Endoplasmic Reticulum Membrane
12. (S)-2,3-Epoxysqualene => Lanosterol; enzyme: Lanosterol synthase (LSS); EC 5.4.99.7; in Cytoplasm
13. Lanosterol + NADPH <=> 24,25-Dihydrolanosterol + NADP; enzyme: Delta(24)-sterol reductase (DHCR24); EC 1.3.1.72; in Endoplasmic Reticulum Membrane
14. Lanosterol + 3 Oxygen + 3 NADPH => 4 Water + Formic acid + 4,4-Dimethylcholesta-8,14,24-trienol + 3 NADP; enzyme: Lanosterol 14-alpha demethylase (CYP51A1); EC 1.14.13.70; in Endoplasmic Reticulum Membrane
15. NADPH + 4,4-Dimethylcholesta-8,14,24-trienol => 4,4-Dimethyl-5a-cholesta-8,24-dien-3-b-ol + NADP; enzyme: Delta(14)-sterol reductase (TM7SF2); EC 1.3.1.70; in Endoplasmic Reticulum Membrane
16. 4,4-Dimethyl-5a-cholesta-8,24-dien-3-b-ol + 3 Oxygen + 3 NADPH => 4 Water + 4a-Methylzymosterol-4-carboxylic acid + 3 NADP; enzyme: Methylsterol monooxygenase 1 (MSMO1); EC 1.14.13.72; in Endoplasmic Reticulum Membrane
17. 4a-Methylzymosterol-4-carboxylic acid + NADP => Carbon dioxide + NADPH + 3-Keto-4-methylzymosterol; enzyme: Sterol-4-alpha-carboxylate 3-dehydrogenase, decarboxylating (NSDHL); EC 1.1.1.170; in Endoplasmic Reticulum Membrane
18. NADPH + 3-Keto-4-methylzymosterol => 4a-Methylzymosterol + NADP; enzyme: 3-keto-steroid reductase (HSD17B7); in Endoplasmic Reticulum Membrane
19. 4a-Methylzymosterol => Zymosterol intermediate 2; spontaneous; in Cytoplasm
20. Zymosterol intermediate 2 + NADPH => 5a-Cholest-8-en-3b-ol + NADP; enzyme: Delta(24)-sterol reductase (DHCR24); EC 1.3.1.72; in Endoplasmic Reticulum Membrane
21. Zymosterol intermediate 2 => 5a-Cholesta-7,24-dien-3b-ol; enzyme: 3-beta-hydroxysteroid-Delta(8),Delta(7)-isomerase (EBP); EC 5.3.3.5; in Endoplasmic Reticulum Membrane
22. 5a-Cholesta-7,24-dien-3b-ol + NADPH <=> Lathosterol + NADP; enzyme: Delta(24)-sterol reductase (DHCR24); EC 1.3.1.72; in Endoplasmic Reticulum Membrane
23. Oxygen + Lathosterol + NADPH <=> 2 Water + 7-Dehydrocholesterol + NADP; enzyme: Lathosterol oxidase (SC5D); EC 1.14.21.6; in Endoplasmic Reticulum Membrane
24. 7-Dehydrocholesterol => Vitamin D3; spontaneous; in Cytoplasm
25. 7-Dehydrocholesterol => 8-Dehydrocholesterol; spontaneous; in Cytoplasm
26. NADPH + 7-Dehydrocholesterol => Cholesterol + NADP; enzyme: 3-beta-hydroxysteroid-Delta(8),Delta(7)-isomerase (EBP); EC 5.3.3.5; in Endoplasmic Reticulum Membrane
27. Cholesterol + Fatty acid => Water + Cholesterol Ester; enzyme: Sterol O-acyltransferase 1 (SOAT1) in Peroxisome, Lysosomal acid lipase/cholesteryl ester hydrolase (LIPA); EC 3.1.1.13; in Lysosome
28. Lathosterol => 5a-Cholest-8-en-3b-ol; enzyme: 3-beta-hydroxysteroid-Delta(8),Delta(7)-isomerase (EBP); EC 5.3.3.5; in Endoplasmic Reticulum Membrane
29. 5a-Cholesta-7,24-dien-3b-ol => 7-Dehydrodesmosterol; in Cytoplasm
30. 7-Dehydrodesmosterol + NADPH <=> 7-Dehydrocholesterol + NADP; enzyme: Delta(24)-sterol reductase (DHCR24); EC 1.3.1.72; in Endoplasmic Reticulum Membrane
31. 7-Dehydrodesmosterol => Desmosterol; in Cytoplasm
32. Desmosterol + NADPH <=> Cholesterol + NADP; enzyme: Delta(24)-sterol reductase (DHCR24); EC 1.3.1.72; in Endoplasmic Reticulum Membrane
33. 4,4-Dimethyl-5a-cholesta-8,24-dien-3-b-ol + NADPH => 4,4-Dimethyl-5a-cholesta-8-en-3b-ol + NADP; enzyme: Delta(24)-sterol reductase (DHCR24); EC 1.3.1.72; in Endoplasmic Reticulum Membrane

## Regulation
Ibandronate inhibits (-) Farnesyl pyrophosphate synthase (FDPS)

## Linked pathways
Butyrate Metabolism (SMP0000073) via Acetoacetyl-CoA; Valine, Leucine, and Isoleucine Degradation (SMP0000032) via Acetyl-CoA; Bile Acid Biosynthesis (SMP0000035) via Cholesterol; Fatty Acid Metabolism (SMP0000051) via Acetyl-CoA; Tryptophan Metabolism (SMP0000063) via Acetyl-CoA; Pyruvate Metabolism (SMP0000060) via Acetoacetyl-CoA, Acetyl-CoA; Steroidogenesis (SMP0000130) via Cholesterol

## Proteins
Squalene monooxygenase (SQLE, Q14534); Lysosomal acid lipase/cholesteryl ester hydrolase (LIPA, P38571); Sterol O-acyltransferase 1 (SOAT1, P35610); Acetyl-CoA acetyltransferase, cytosolic (ACAT2, Q9BWD1); Lanosterol 14-alpha demethylase (CYP51A1, Q16850); Sterol-4-alpha-carboxylate 3-dehydrogenase, decarboxylating (NSDHL, Q15738); Squalene synthase (FDFT1, P37268); Methylsterol monooxygenase 1 (MSMO1, Q15800); Delta(14)-sterol reductase (TM7SF2, O76062); Lathosterol oxidase (SC5D, O75845); Lanosterol synthase (LSS, P48449); 3-keto-steroid reductase (HSD17B7, P56937); Farnesyl pyrophosphate synthase (FDPS, P14324); Geranylgeranyl pyrophosphate synthase (GGPS1, O95749); Mevalonate kinase (MVK, Q03426); Isopentenyl-diphosphate Delta-isomerase 1 (IDI1, Q13907); 3-beta-hydroxysteroid-Delta(8),Delta(7)-isomerase (EBP, Q15125); Delta(24)-sterol reductase (DHCR24, Q15392); Phosphomevalonate kinase (PMVK, Q15126); Diphosphomevalonate decarboxylase (MVD, P53602); 3-hydroxy-3-methylglutaryl-coenzyme A reductase (HMGCR, P04035)

## Metabolites
(S)-2,3-Epoxysqualene; (S)-5-Diphosphomevalonic acid; 24,25-Dihydrolanosterol; 3-Hydroxy-3-methylglutaryl-CoA; 3-Keto-4-methylzymosterol; 4,4-Dimethyl-5a-cholesta-8,24-dien-3-b-ol; 4,4-Dimethyl-5a-cholesta-8-en-3b-ol; 4,4-Dimethylcholesta-8,14,24-trienol; 4a-Methylzymosterol; 4a-Methylzymosterol-4-carboxylic acid; 5a-Cholest-8-en-3b-ol; 5a-Cholesta-7,24-dien-3b-ol; 7-Dehydrocholesterol; 7-Dehydrodesmosterol; 8-Dehydrocholesterol; Acetoacetyl-CoA; Acetyl-CoA; Adenosine diphosphate; Adenosine triphosphate; Carbon dioxide; Cholesterol; Cholesterol Ester; Coenzyme A; Desmosterol; Dimethylallylpyrophosphate; Farnesyl pyrophosphate; Fatty acid; Formic acid; Geranyl-PP; Ibandronate; Isopentenyl pyrophosphate; Lanosterol; Lathosterol; Mevalonic acid; Mevalonic acid-5P; NADP; NADPH; Oxygen; Phosphate; Pyrophosphate; Squalene; Vitamin D3; Water; Zymosterol intermediate 2

## References
PMID 12590887, PMID 1968462, PMID 7584026, PMID 14702039, PMID 7911016, PMID 14574404, PMID 1358203, PMID 7913309